Biosynthesis of vancomycin group antibiotics in Xylella fastidiosa
Subsystem of Oliveira2022 - GSM Model of the Xylella fastidiosa’s_iMS508 (BioModels MODEL2205020002), a genome-scale metabolic model of Xylella fastidiosa. It holds 1 reaction and 1 gene.

reaction | equation | compartment | EC | gene rule | PMID
R06513__cytop: dTDP-glucose=>dTDP-4-oxo-6-deoxy-D-glucose+H2O | dTDP-glucose -> dTDP-4-oxo-6-deoxy-D-glucose + H2O | cytoplasmic | 4.2.1.46 | B9J09_RS01145 | -